8'-apo-beta-Carotenol
KEGG compound C06733

## Properties
- Formula: C30H42O
- Exact mass: 418.3236
- Mol weight: 418.6539

## Reactions
- 8'-apo-beta-Carotenol + Oxygen <=> 14'-apo-beta-Carotenal + 7-Hydroxy-6-methylhepta-3,5-dienal (R08889, EC 1.13.11.67)

## Classification
- Lipids > PR  Prenol lipids > PR01 Isoprenoids > PR0107 C40 isoprenoids (tetraterpenes)

## Cross-references
- PubChem: 8955
- ChEBI: 18092
- LIPIDMAPS: LMPR01070298
- NIKKAJI: J366.142C
